Organism: Homo sapiens
Source: CollecTRI2 (part 2 of 7)
Regulator class: DNA-binding transcription factor
Content: signed links from curated resources and from text mining of abstracts (ExTRI2); counts in brackets are statements of an increase or a decrease

Activated targets, continued:
- ALOX5 (arachidonate 5-lipoxygenase): ExTRI2 (10 up, 0 down); PMID 25954132, 20554538, 22355367, 16387690, 23720274, 20187708, 16689995, 22293202
- MAP3K7: ExTRI2 (11 up, 3 down); PMID 25659581, 36684655, 28912140, 24565101, 26002975, 26747895, 17277159, 32214905 and 7 more
- TRAF2: ExTRI2 (10 up, 2 down); PMID 28977697, 24428989, 21524353, 25766329, 15041463, 15179368, 18974130, 10891390 and 15 more
- RRAS: ExTRI2; PMID 11279141
- CCR5: ExTRI2 (7 up, 0 down); PMID 29794461, 36301668, 9840284, 24576401, 12745546, 19469019, 18511806, 27743458
- PLA2G4A: ExTRI2 (30 up, 0 down); PMID 20069553, 19280714, 26593914, 15358156, 21520062, 21702012, 27932980, 24616552 and 9 more
- ITGA4: ExTRI2 (3 up, 0 down); PMID 20736369, 26034878, 28935990
- KRT5: ExTRI2; PMID 32369672
- CD47: ExTRI2 (5 up, 0 down); PMID 25902734, 36414917, 35314680, 18812189, 12411322, 34512146
- AKR7A2: ExTRI2; PMID 30817976
- GLRX: ExTRI2; PMID 27224303
- PROKR2: ExTRI2 (2 up, 0 down); PMID 21224062
- PRDM1: ExTRI2 (11 up, 5 down); PMID 33109608, 19433448, 19737919, 31276767, 19915049, 23054396, 28878266, 18554885 and 5 more
- CHIA: ExTRI2; PMID 33828480
- ROCK1: ExTRI2; PMID 24357726, 31002128
- SHH: ExTRI2 (29 up, 0 down); PMID 16481354, 25495001, 22461522, 25990213, 18772349, 29329593, 16849549, 35805202 and 7 more
- CX3CL1: ExTRI2 (36 up, 1 down); PMID 23026294, 15111313, 18230685, 18436581, 14514721, 26310926, 29867042, 24362517 and 20 more
- PTGES: ExTRI2 (21 up, 1 down); PMID 17928629, 12860389, 20546888, 20398340, 32094439, 29440395, 28711625, 23439561 and 11 more
- TNFRSF13C: ExTRI2 (9 up, 0 down); PMID 21515993, 20230666, 21607696, 21915344, 21744373, 20025535, 23374270, 34159680
- BCL2L15: ExTRI2; PMID 23103562
- ABCG2: ExTRI2 (20 up, 2 down); PMID 27264047, 29274627, 20705611, 33773562, 20600004, 23381786, 25139413, 37030434 and 8 more
- GUCY2C: ExTRI2; PMID 16618413
- IL2RG: ExTRI2 (3 up, 0 down); PMID 37904191, 15470063
- TBX15: ExTRI2 (2 up, 0 down); PMID 27327083
- THBS1 (thrombospondin 1): ExTRI2 (4 up, 2 down); PMID 25501558, 23933487, 25313537, 19414528, 25963668, 22223149, 33414684
- CCL5 (C-C motif chemokine ligand 5): ExTRI2, CytReg (202 up, 6 down); PMID 11259372, 12388374, 12820969, 25523420, 11478739, 12917470, 19172384, 22653339 and 177 more
- MIR204: ExTRI2; PMID 30944169
- RELB: ExTRI2 (24 up, 2 down); PMID 20844054, 11753650, 27353028, 31510045, 20811049, 17369819, 28326081, 15035852 and 34 more
- IFITM1: ExTRI2 (7 up, 0 down); PMID 31520792, 34022283, 20847954, 31910882
- MAP3K5: ExTRI2; PMID 34071938
- BLK: ExTRI2; PMID 19351960, 9660839, 24091983, 22696686
- CXCR2: ExTRI2; PMID 35625776
- ACAT1 (acetyl-CoA acetyltransferase 1): ExTRI2 (4 up, 0 down); PMID 27004848, 19189937, 25522268
- FCAMR: ExTRI2 (3 up, 0 down); PMID 19682689
- TYR: ExTRI2 (2 up, 0 down); PMID 33371432, 10102625
- PLA2G2A: ExTRI2 (2 up, 0 down); PMID 19850938, 22831644
- RGS4: ExTRI2 (6 up, 0 down); PMID 18260825, 22545125, 19369446, 19945517
- PRKCQ: ExTRI2 (2 up, 0 down); PMID 35447530
- TLR3 (toll like receptor 3): ExTRI2 (11 up, 3 down); PMID 21498625, 21745758, 21169414, 30341420, 23151948, 28198368, 19723087, 33815939 and 8 more
- PIM1: ExTRI2 (7 up, 0 down); PMID 30809095, 36446848, 19895669, 36223640, 28193872, 11777968
- TAP1: ExTRI2 (3 up, 0 down); PMID 18694960, 27650182, 7699330
- CCN3: ExTRI2; PMID 31545412
- CALB1: ExTRI2; PMID 10414954
- MDK: ExTRI2 (3 up, 0 down); PMID 18275606, 35476724
- ITGAV: ExTRI2 (9 up, 0 down); PMID 22094875, 23047866, 30486830, 20558745, 22042369, 27769864
- TM7SF2: ExTRI2; PMID 23935851
- CTSB: ExTRI2 (9 up, 3 down); PMID 17442971, 15102937, 27039805, 18598236, 26940200, 17849265, 35291620, 17195214 and 1 more
- CCL17: ExTRI2 (39 up, 3 down); PMID 33264064, 34208434, 32038772, 33652742, 18604255, 11306430, 28949055, 21116791 and 28 more
- KRT8: ExTRI2; PMID 26280121
- TAB1 (TGF-beta activated kinase 1 (MAP3K7) binding protein 1): ExTRI2; PMID 32858184
- PLPPR4 (phospholipid phosphatase related 4): ExTRI2; PMID 9781666, 11244505, 15185841
- RIPK3: ExTRI2 (2 up, 0 down); PMID 34498705, 37449717, 34153072
- TRIM5 (tripartite motif containing 5): ExTRI2; PMID 18345001
- CHST2: ExTRI2 (4 up, 0 down); PMID 22446378, 18849568
- IRAK1: ExTRI2 (11 up, 3 down); PMID 16385231, 20937840, 22972459, 23794009, 22393448, 24357726, 26281537, 22891274 and 11 more
- SGK1: ExTRI2; PMID 25200670, 15695387
- PKNOX1: ExTRI2 (2 up, 0 down); PMID 26453063
- DUOXA2: ExTRI2; PMID 31548328
- PFKM: ExTRI2; PMID 32156725
- G6PD: ExTRI2; PMID 36977688, 24659479
- RAD51: ExTRI2; PMID 35689636, 25310191
- NGFR: ExTRI2 (12 up, 0 down); PMID 26622576, 19570027, 27462428, 34755264, 18006062, 12221085, 27437725, 36273237
- DUSP19: ExTRI2; PMID 31813339
- SLC15A3: ExTRI2; PMID 29991810
- RIGI (RNA sensor RIG-I): ExTRI2 (5 up, 0 down); PMID 30341420, 35891444, 29474875, 35242239, 28077651, 35748353
- HAS1 (hyaluronan synthase 1): ExTRI2 (11 up, 0 down); PMID 36719758, 16723203, 33841016, 16258173, 18400745, 17085450, 15905585
- CCL13: ExTRI2; PMID 10049733, 22157716, 21778270
- TRAF3IP2: ExTRI2; PMID 12706892, 15851657
- HSPG2: ExTRI2 (2 up, 0 down); PMID 24700612, 27603157
- IL7: ExTRI2 (2 up, 0 down); PMID 31383742, 25550546, 24691500
- YTHDF2: ExTRI2 (3 up, 0 down); PMID 37236197, 37478827, 35120571, 30875984
- MYOG: ExTRI2 (2 up, 1 down); PMID 28885620, 21130124, 15893971
- MMP9: ExTRI2, NTNU Curated (969 up, 73 down); PMID 19219072, 9679762, 9755853, 25174454, 20043135, 35563563, 19783786, 20204677 and 874 more
- FGL2: ExTRI2 (3 up, 0 down); PMID 23432784, 26482204, 35749999
- FOXK2: ExTRI2; PMID 31281520
- MBP: ExTRI2; PMID 12175864, 16435391
- TJP1: ExTRI2 (12 up, 7 down); PMID 33324396, 14766535, 29635128, 34572450, 34085161, 34224803, 37614234, 26933138 and 13 more
- ADAMTS4: ExTRI2 (23 up, 0 down); PMID 37216221, 25494317, 37662374, 23602832, 37354697, 18050214, 26438479, 16798739 and 11 more
- MYLK: ExTRI2 (12 up, 0 down); PMID 31688605, 18363837, 21135124, 26287999, 16474009, 33826658, 16835238, 27983476 and 2 more
- SYK: ExTRI2 (5 up, 0 down); PMID 15501956, 31174059, 28502904, 10574981, 29574093, 30713566, 23220195
- RBBP4: ExTRI2; PMID 17244783
- TGM1: ExTRI2 (5 up, 0 down); PMID 33841016, 26305102, 30317634
- HPSE: ExTRI2 (28 up, 1 down); PMID 28478303, 28938567, 27016342, 28490587, 17715045, 19956890, 25727320, 27347307 and 12 more
- SLC6A8: ExTRI2; PMID 33990217
- SLC7A2: ExTRI2; PMID 17340133, 29658079
- PPM1D: ExTRI2 (7 up, 2 down); PMID 29367109, 20007970, 27207279, 22037577, 22201816, 34930892
- SERPINB2: ExTRI2 (4 up, 0 down); PMID 36497110, 10469140, 19822660, 29900066
- PDCD1LG2: ExTRI2 (4 up, 0 down); PMID 34957697, 26162855
- CD274: ExTRI2 (122 up, 6 down); PMID 37124491, 35414780, 33324403, 22670772, 25844720, 35523402, 23585913, 35203471 and 100 more
- GPBAR1: ExTRI2; PMID 36755021
- SP3: ExTRI2; PMID 18053089
- SLC39A8 (solute carrier family 39 member 8): ExTRI2 (8 up, 0 down); PMID 22345571, 23403290, 34822840, 36328539, 28056086, 21462110
- IL6R: ExTRI2 (3 up, 0 down); PMID 25941940, 25501661, 26330186
- AGPS: ExTRI2; PMID 29805677
- IL6ST: ExTRI2; PMID 15870116, 30586414, 22836752, 20511707
- TNFRSF4: ExTRI2 (5 up, 0 down); PMID 20181891, 17641042, 10861060, 23374270, 24634496, 23791017
- FTH1: ExTRI2 (13 up, 1 down); PMID 18931039, 16611629, 25766329, 19258503, 24066693, 15537542, 19829748, 15611622 and 3 more
- HNRNPD: ExTRI2 (3 up, 0 down); PMID 35396527
- SPP1 (secreted phosphoprotein 1): ExTRI2 (21 up, 3 down); PMID 21257959, 33279596, 18721209, 28075446, 36675807, 31632276, 17227585, 33047155 and 15 more
- AGTR1: ExTRI2 (16 up, 0 down); PMID 30537127, 24244341, 37917764, 11034947, 27208880, 25198883, 36327673, 24336063 and 3 more
- EGLN3: ExTRI2 (3 up, 0 down); PMID 28054119, 22948157, 33749901, 33896237
- GADD45B: ExTRI2 (20 up, 3 down); PMID 26441517, 12162804, 15797874, 21796632, 23329662, 16167336, 18576389, 15642734 and 21 more
- TNFAIP2: ExTRI2 (6 up, 0 down); PMID 23975427, 34339468, 30145807, 27130431, 16456005
- IKZF3 (IKAROS family zinc finger 3): ExTRI2 (2 up, 0 down); PMID 17383641
- CD69: ExTRI2 (24 up, 1 down); PMID 21990950, 23546309, 29663362, 10480634, 23285252, 21777379, 9580241, 21177920 and 6 more
- PFN1: ExTRI2; PMID 33039053
- UACA: ExTRI2 (6 up, 0 down); PMID 28813012, 20702393, 32018260, 24143232
- TPPP3: ExTRI2; PMID 32133213
- SYTL1: ExTRI2 (3 up, 0 down); PMID 12137562
- MX1: ExTRI2 (5 up, 0 down); PMID 31520792, 22940568, 26906558, 32043302
- CLDN1: ExTRI2 (5 up, 4 down); PMID 29524521, 28292027, 29635128, 25562426, 37526282, 25959385, 37761113, 27487982 and 2 more
- S1PR1: ExTRI2 (3 up, 0 down); PMID 23273921, 24210073, 30304001, 35173110
- PACERR: ExTRI2; PMID 35136486, 31639408, 34658787, 33093650, 34410580
- DEFB124: ExTRI2 (2 up, 0 down); PMID 24955228
- BRINP3: ExTRI2; PMID 25251368
- IL21: ExTRI2, CytReg (3 up, 1 down); PMID 19617351, 20639489, 24166135
- IL37: ExTRI2 (6 up, 0 down); PMID 25541254, 32104716, 29862305, 30425977, 28322860, 23050001, 28041935
- EGOT: ExTRI2; PMID 33789981
- SQSTM1: ExTRI2 (13 up, 0 down); PMID 28222108, 29551587, 25199827, 37199240, 24683544, 32170061, 31819084, 10458914 and 7 more
- HLA-B: ExTRI2; PMID 9725221
- INHBA: ExTRI2 (2 up, 0 down); PMID 25432175, 19369349, 33374641
- MIR577: ExTRI2; PMID 30879950
- LPL: ExTRI2 (2 up, 0 down); PMID 20200316, 17644777
- CSF3: ExTRI2 (29 up, 0 down); PMID 19570854, 17228364, 12708493, 26114754, 20809699, 22843381, 24239845, 29078142 and 19 more
- BACE2 (beta-secretase 2): ExTRI2; PMID 31856384
- SLC1A2: ExTRI2 (15 up, 7 down); PMID 21697367, 16573655, 18381653, 15660126, 24277080, 31582965, 21792905, 34310962 and 11 more
- ZC3H12A: ExTRI2 (3 up, 0 down); PMID 28377026, 19747262, 24270572, 26399696
- BATF: ExTRI2 (4 up, 0 down); PMID 36982699, 10429136, 15226448, 11279141
- IRF2 (interferon regulatory factor 2): ExTRI2; PMID 8106512, 16705740, 7507207
- BCL2A1: ExTRI2 (44 up, 4 down); PMID 10049353, 15592513, 34572895, 12665576, 16525497, 10733571, 15246562, 17724464 and 57 more
- DYNC1H1 (dynein cytoplasmic 1 heavy chain 1): ExTRI2; PMID 16973969
- HBEGF: ExTRI2 (5 up, 0 down); PMID 17001310, 22641673, 34022175, 7713868
- TREM1: ExTRI2 (2 up, 0 down); PMID 28303091, 24012964, 33045564, 36160910
- MT2A: ExTRI2; PMID 19540330
- MIR4286: ExTRI2; PMID 33113427
- HMGA2 (high mobility group AT-hook 2): ExTRI2 (2 up, 0 down); PMID 31234706, 35838559
- XIAP (X-linked inhibitor of apoptosis): ExTRI2; PMID 37679334
- XRCC5: ExTRI2 (6 up, 0 down); PMID 12324457, 31473257, 17031478, 33979621
- KRT14: ExTRI2; PMID 9495317, 9652737, 26566868
- CASP1: ExTRI2 (23 up, 0 down); PMID 25907558, 35293848, 26174535, 37026001, 25815426, 32104285, 9218757, 34997266 and 17 more
- ALCAM: ExTRI2 (4 up, 1 down); PMID 21572107, 21508219, 27252538, 31883226, 27494849
- MIR122: ExTRI2 (3 up, 0 down); PMID 33656264, 23126531, 27477940
- PDCD1: ExTRI2 (7 up, 0 down); PMID 35190830, 34488792, 26162855, 30396745, 36773295
- IL25 (interleukin 25): ExTRI2 (4 up, 0 down); PMID 34276219, 36674744, 28684329, 35005949
- CDH2: ExTRI2 (11 up, 4 down); PMID 16132038, 34445544, 27775688, 37394155, 23824089, 28107418, 30621631, 20068166 and 6 more
- FGFR3 (fibroblast growth factor receptor 3): ExTRI2; PMID 33100272
- COL18A1: ExTRI2 (3 up, 0 down); PMID 25902165
- TLR1: ExTRI2; PMID 25109895
- PPP1R1A: ExTRI2; PMID 19477908
- VCP: ExTRI2; PMID 26112410
- PRKD1: ExTRI2 (3 up, 0 down); PMID 26230914, 27649783
- ALOX12: ExTRI2; PMID 7729529, 33658823
- APC: ExTRI2; PMID 26381186, 12574341
- NKX3-1: ExTRI2; PMID 26046794, 20388792
- ACHE: ExTRI2 (2 up, 0 down); PMID 33163344, 35129858
- IL4R: ExTRI2; PMID 16337681
- HIF3A (hypoxia inducible factor 3 subunit alpha): ExTRI2 (2 up, 0 down); PMID 25847716, 21069422, 29643458
- ENAH: ExTRI2 (6 up, 0 down); PMID 36711751, 37024946
- TERF2IP: ExTRI2; PMID 20622870
- CYBA: ExTRI2 (4 up, 1 down); PMID 18523147, 26108185, 26297216, 33675999, 24352801
- PYY: ExTRI2; PMID 27405092
- GOLM1: ExTRI2 (4 up, 0 down); PMID 33540642
- TFPI2: ExTRI2 (2 up, 0 down); PMID 12757776, 21515313
- RACK1: ExTRI2 (4 up, 1 down); PMID 23905995, 14645685, 34621174, 23555900, 33311444, 30849478
- VWF: ExTRI2; PMID 27472040, 38203423, 10848823, 29571895
- NELFCD: ExTRI2; PMID 21502401
- ANXA5: ExTRI2; PMID 29520611
- DUSP2: ExTRI2 (2 up, 0 down); PMID 29534174, 16497877, 11279141
- MIR140: ExTRI2; PMID 22273691, 37679986
- PODXL: ExTRI2; PMID 35930100
- CCN2: ExTRI2 (19 up, 7 down); PMID 20409024, 28798388, 20810452, 17965732, 19457704, 18037917, 23254997, 19764552 and 12 more
- SNORD95: ExTRI2; PMID 11581383
- IL21R: ExTRI2 (3 up, 0 down); PMID 25941940, 26158860
- RNF31 (ring finger protein 31): ExTRI2 (2 up, 0 down); PMID 32123171, 20614026, 24634492
- VCAM1: ExTRI2 (530 up, 16 down); PMID 18155686, 15998244, 11887169, 33245410, 20966071, 10820282, 9468519, 18613029 and 483 more
- CXCL9: ExTRI2 (24 up, 1 down); PMID 20119859, 12946268, 19157479, 12403783, 15154616, 22676364, 12226082, 32198421 and 14 more
- AIF1: ExTRI2 (4 up, 0 down); PMID 21479220, 31461951, 29361881
- PPIF: ExTRI2; PMID 37949231
- FCGR2B (Fc gamma receptor IIb): ExTRI2 (2 up, 0 down); PMID 28960214, 17878340
- TIMD4: ExTRI2 (2 up, 0 down); PMID 32020709
- UTS2R: ExTRI2; PMID 27600191
- E2F2: ExTRI2; PMID 37313303
- FLOT2 (flotillin 2): ExTRI2 (2 up, 0 down); PMID 32143670, 26206082
- TNFRSF1A: ExTRI2 (9 up, 3 down); PMID 17627615, 16887827, 35772362, 18398488, 29621649, 29959727, 15647744, 35806134 and 10 more
- RAC1: ExTRI2 (6 up, 0 down); PMID 27109029, 34906547, 35965500, 26476350, 30347077
- ROR2: ExTRI2; PMID 34542891
- MIR301A: ExTRI2 (2 up, 0 down); PMID 24035358, 26384137, 21113131
- MIR378A (microRNA 378a): ExTRI2; PMID 35257359
- SLC12A2: ExTRI2 (3 up, 1 down); PMID 35272484, 33628092, 28490320, 29658079
- DSC2: ExTRI2; PMID 23652796
- LRG1: ExTRI2; PMID 28358372
- CRH (corticotropin releasing hormone): ExTRI2, NTNU Curated (11 up, 0 down); PMID 22734038, 24276461, 29374256, 23385670, 26307012, 30642670, 25926400, 23239753
- SLC16A3: ExTRI2 (4 up, 2 down); PMID 25406319, 28865453, 31711985, 23860378, 31271899, 29248131
- RARG: ExTRI2; PMID 36387933
- BACH2: ExTRI2 (2 up, 0 down); PMID 26522720
- TICAM2: ExTRI2 (2 up, 1 down); PMID 25941940, 24357726, 19723087, 33194960
- AICDA: ExTRI2 (35 up, 1 down); PMID 17242162, 14978013, 30333118, 23181381, 17404578, 25849121, 18691581, 20878190 and 19 more
- PTPRO (protein tyrosine phosphatase receptor type O): ExTRI2 (2 up, 0 down); PMID 24128416, 25034527, 31448453
- AKT2: ExTRI2 (2 up, 1 down); PMID 12048203, 27825087, 30980807, 20514445
- CCL20: ExTRI2, CytReg (103 up, 0 down); PMID 19303953, 19710093, 15236187, 12023359, 25202827, 16409294, 25918170, 26150530 and 85 more
- NDRG2: ExTRI2 (2 up, 1 down); PMID 22138128, 31295529, 25823664
- OLFM4: ExTRI2 (4 up, 1 down); PMID 19908244, 18764868, 20534456, 32996122, 29740203, 25400027, 33490652
- CCL27: ExTRI2 (10 up, 0 down); PMID 16978841, 15598438, 21993219, 16433680, 15577845, 17581202, 16275389, 20883179
- SSTR2: ExTRI2; PMID 33402692
- TNFRSF18: ExTRI2 (4 up, 0 down); PMID 18832697, 24634496, 10798444
- CDX2: ExTRI2 (18 up, 2 down); PMID 20303354, 16618413, 20443907, 24814920, 25427631, 20436219, 28460480, 30747230 and 6 more
- ZAP70: ExTRI2; PMID 10574981
- CDH13: ExTRI2; PMID 12221085
- PDGFB: ExTRI2 (11 up, 0 down); PMID 22004089, 32078184, 11940383, 37756381, 15175554, 15735680, 11758217, 29627723 and 1 more
- TRAPPC4: ExTRI2; PMID 24104608
- YY1: ExTRI2 (15 up, 3 down); PMID 21169469, 23246440, 26292095, 23874387, 24469401, 34061447, 33040438, 16784892 and 13 more
- MUC2: ExTRI2 (18 up, 0 down); PMID 24006894, 12686724, 12237307, 18765724, 30747230, 15665513, 18176092, 20198339 and 4 more
- TREX1: ExTRI2; PMID 24598055
- LGALS1 (galectin 1): ExTRI2 (5 up, 0 down); PMID 21689853, 19032754, 31269957
- FGF2: ExTRI2 (31 up, 2 down); PMID 23232059, 22872788, 31088682, 15142448, 23331079, 22323467, 18234850, 26811540 and 14 more
- MSR1: ExTRI2 (4 up, 4 down); PMID 22436638, 28367625, 23939398, 35053345, 17173973
- GATA4: ExTRI2; PMID 36860162
- ARG1: ExTRI2 (2 up, 1 down); PMID 32391436, 30084534, 38043934, 33828480
- SLC52A3: ExTRI2; PMID 29428966
- ATF6: ExTRI2; PMID 34971586
- EGR3: ExTRI2 (4 up, 0 down); PMID 23485457, 33011290, 34038062
- KDM2B: ExTRI2; PMID 21252908
- SFTPA1: ExTRI2 (14 up, 0 down); PMID 15564781, 12040027, 16581766, 23031213, 25406276, 18079322, 21474333
- KLF4 (KLF transcription factor 4): ExTRI2 (5 up, 1 down); PMID 26046794, 28460480, 30419187, 37821650, 30606669
- RNF126: ExTRI2; PMID 36563124
- CXCL5 (C-X-C motif chemokine ligand 5): ExTRI2; PMID 35625776
- IRF7: ExTRI2 (11 up, 1 down); PMID 11711629, 22653339, 33255528, 34350857, 11877397, 28077651, 15265881, 17468758 and 4 more
- CAMP: ExTRI2 (16 up, 0 down); PMID 28872665, 23856934, 19439978, 33810460, 23230267, 29672953, 26113114, 33509002 and 3 more
- CXCL13: ExTRI2, CytReg (9 up, 0 down); PMID 15470505, 19502791, 32213567, 35549409, 33894331, 19807029, 19251935, 28402859 and 3 more
- CSF1: ExTRI2 (32 up, 3 down); PMID 9278333, 1883525, 15792809, 18566389, 17922812, 21181166, 8515075, 21895511 and 22 more
- SSR4: ExTRI2; PMID 29908722
- KAT2B: ExTRI2; PMID 31427736
- TET3: ExTRI2; PMID 32894642
- BSG: ExTRI2 (15 up, 0 down); PMID 29154780, 20451562, 16002723, 22140092, 20810913, 34440867, 21327328, 28261097 and 3 more
- IL17F: ExTRI2 (2 up, 0 down); PMID 28537453, 19170127
- LIN28A: ExTRI2 (5 up, 0 down); PMID 24499937, 29254143, 26108226, 19878981, 25339690
- HMGB1: ExTRI2 (32 up, 10 down); PMID 30887719, 33575082, 31288145, 21617575, 29323707, 25548221, 24447680, 34704526 and 32 more
- CLEC4E (C-type lectin domain family 4 member E): ExTRI2 (6 up, 0 down); PMID 28017324, 21282371, 25202022
- SMURF1: ExTRI2 (4 up, 1 down); PMID 26252093, 23690607, 23042144
- WNK4: ExTRI2 (2 up, 0 down); PMID 35272484, 34489970
- FGFR1: ExTRI2; PMID 37867436
- A2M: ExTRI2 (4 up, 1 down); PMID 11466367, 9266835, 12399113
- PFKFB3: ExTRI2; PMID 30785217, 34804360
- IAPP: ExTRI2 (4 up, 0 down); PMID 21589925, 21116608, 33934404
- HBB (hemoglobin subunit beta): ExTRI2; PMID 7852394, 1618911
- OGA: ExTRI2; PMID 34384759
- FZD1: ExTRI2; PMID 28276104, 20667980
- UPP1: ExTRI2 (5 up, 0 down); PMID 16397116, 20544543
- WDR35: ExTRI2 (4 up, 0 down); PMID 24466034
- ATG7: ExTRI2; PMID 30081297
- NFATC4: ExTRI2; PMID 23518069
- SVIL: ExTRI2 (2 up, 0 down); PMID 34480249
- HLA-G: ExTRI2 (7 up, 2 down); PMID 8550813, 17072500, 37450351, 30802770, 11137213, 19758196
- HOXA10: ExTRI2; PMID 35553652
- MAP3K8 (mitogen-activated protein kinase kinase kinase 8): ExTRI2 (2 up, 0 down); PMID 24488495, 31059023, 35218437
- PSMD5: ExTRI2; PMID 22921402
- FGF4: ExTRI2; PMID 31658764
- PPBP: ExTRI2; PMID 16687566
- ISYNA1: ExTRI2 (73 up, 6 down); PMID 17201169, 24223729, 17261270, 30268890, 22653339, 18164123, 12793014, 30353135 and 85 more
- ELF3: ExTRI2 (8 up, 0 down); PMID 29550824, 12746898, 11036073, 35792833, 18475289, 23687337, 10049594
- PON1: ExTRI2 (7 up, 0 down); PMID 23791833, 22419429
- STC1 (stanniocalcin 1): ExTRI2 (7 up, 0 down); PMID 18652825, 22493143, 27461417, 30187766, 26729791, 25816401, 37158903
- MSRA: ExTRI2; PMID 33658823
- CD46: ExTRI2 (4 up, 0 down); PMID 22293503, 14512080, 23647513
- MIR494: ExTRI2; PMID 28427186
- EDARADD: ExTRI2; PMID 28024466, 37838280
- STAT5A: ExTRI2 (3 up, 0 down); PMID 12208876, 19090486, 10050877, 10959420, 24756903
- FKBP5: ExTRI2 (2 up, 0 down); PMID 24500711, 31113877
- IL27: ExTRI2 (2 up, 0 down); PMID 21044121, 29358273, 30421605, 19426678
- TRPC1 (transient receptor potential cation channel subfamily C member 1): ExTRI2 (14 up, 0 down); PMID 28583863, 29150520, 12855710, 16709572, 17289052, 21546578, 19394384
- ATF2: ExTRI2 (2 up, 0 down); PMID 18752500, 30763583
- TRAF5: ExTRI2; PMID 20161788, 15914563, 27182285
- ASB2: ExTRI2; PMID 34763718
- AKIP1: ExTRI2 (2 up, 0 down); PMID 23604637, 32401379
- EGLN1: ExTRI2; PMID 25635047
- DDAH2: ExTRI2 (2 up, 0 down); PMID 33335577
- ADAMTS9 (ADAM metallopeptidase with thrombospondin type 1 motif 9): ExTRI2 (4 up, 1 down); PMID 25760020, 23175174
- FUT5: ExTRI2 (2 up, 0 down); PMID 28973293
- HLA-DRB4: ExTRI2 (2 up, 0 down); PMID 17143496, 27110557
- APOB (apolipoprotein B): ExTRI2; PMID 26059504
- ICOS: ExTRI2; PMID 21768353, 20224552, 20520640
- ADGRE5: ExTRI2 (2 up, 0 down); PMID 30622051
- ANGPT2: ExTRI2 (2 up, 0 down); PMID 10708557, 25779598, 37475697, 36184060
- CYP1B1: ExTRI2 (5 up, 0 down); PMID 18396263, 29232759, 32260461, 35217024
- ATP2A3: ExTRI2; PMID 29279319
- PTGS2: ExTRI2, NTNU Curated (1353 up, 88 down); PMID 9988750, 16210649, 11506818, 17062574, 17482227, 19723090, 10684635, 12225989 and 1338 more
- TNC (tenascin C): ExTRI2 (9 up, 2 down); PMID 25973315, 34564696, 18061975, 31889095, 20723226, 32416730, 31881378, 23454256 and 3 more
- RNASE3: ExTRI2; PMID 17332440
- HOTAIR: ExTRI2 (2 up, 0 down); PMID 30353135, 30635945, 34887871, 31639408, 37967739, 33979709
- SUMO4: NTNU Curated; PMID 19222990
- FGF23: ExTRI2 (5 up, 0 down); PMID 25458698, 25739891, 26773502, 30504710
- BCL2L2: ExTRI2 (2 up, 0 down); PMID 23590664
- MIR125A: ExTRI2 (2 up, 0 down); PMID 30388623, 31593333
- IL23A: ExTRI2, CytReg (61 up, 0 down); PMID 17982049, 17182554, 22591694, 25008775, 18054783, 20840651, 17569750, 27563808 and 36 more
- IL1R1: ExTRI2 (5 up, 0 down); PMID 21787753, 27526865, 19243600, 35262949, 20651334, 31864925, 21734245
- PLCG1: ExTRI2; PMID 35367521
- TINF2: ExTRI2 (2 up, 0 down); PMID 21731707
- NFAT5: ExTRI2 (2 up, 0 down); PMID 28356704, 36068919, 24043824
- ST3GAL1: ExTRI2; PMID 21165949
- RHOA: ExTRI2 (9 up, 0 down); PMID 19602845, 20006706, 29377108, 30848088, 16402387, 29091886, 20410611, 29390073
- TNFRSF1B: ExTRI2 (10 up, 1 down); PMID 22228740, 20511707, 12586626, 21994466, 22833357, 19179628, 33298885, 18192488 and 5 more
- IGF2: ExTRI2 (4 up, 2 down); PMID 27546618, 30375448, 26837769, 24558376, 26635522, 29858072
- BST2: ExTRI2 (3 up, 0 down); PMID 7159099, 31556466
- ABCB1 (ATP binding cassette subfamily B member 1): ExTRI2 (108 up, 26 down); PMID 12527911, 29693201, 20858479, 29456667, 32299816, 28771725, 30962310, 30121250 and 117 more
- MAP1LC3B: ExTRI2; PMID 27073433
- TSC1: ExTRI2; PMID 35908648
- INSR: ExTRI2 (2 up, 0 down); PMID 26567220, 29518496, 23141431
- PDGFA: ExTRI2 (5 up, 0 down); PMID 37756381, 10195928, 14573617, 22217202
- SCN11A: ExTRI2; PMID 36232927
- CXCL10: ExTRI2 (149 up, 7 down); PMID 26895737, 21062959, 21945666, 28065589, 20164184, 16282450, 25941940, 37487374 and 132 more
- IL15: ExTRI2 (30 up, 1 down); PMID 20119859, 17158609, 9601937, 22653339, 15982733, 25907558, 17289161, 9482906 and 17 more
- CASP14: ExTRI2; PMID 18424262
- SLC23A2: ExTRI2 (5 up, 6 down); PMID 17643393, 22041898, 37246402, 37276798, 30285481, 19254685, 34285658, 19232538
- SRF: ExTRI2; PMID 8670842, 10085083
- KRAS: ExTRI2; PMID 34046348
- TAT: ExTRI2 (2 up, 0 down); PMID 28261165, 17376917
- AADAC: ExTRI2; PMID 30825385
- CLSTN2: ExTRI2; PMID 17341303
- BAX: ExTRI2 (40 up, 29 down); PMID 12065643, 11928223, 23334076, 35529858, 34434269, 11420692, 25633045, 23935664 and 80 more
- FXYD5: ExTRI2; PMID 31867269, 18263667
- PLOD1: ExTRI2; PMID 33420370
- TNPO1 (transportin 1): ExTRI2; PMID 15064234
- RARRES2: ExTRI2; PMID 28931177
- F3: ExTRI2 (64 up, 2 down); PMID 12753293, 23467542, 15311157, 19620400, 15242552, 9488397, 18575745, 19167713 and 65 more
- FOXM1: ExTRI2 (2 up, 1 down); PMID 32080887, 29472532, 36943641

Regulator: NFKB2 (nuclear factor kappa B subunit 2)
